Regulon: RbsR regulon
Organism: Thermotogales bacterium TBF 19.5.1
Source: RegPrecise 3
Regulator type: Transcription factor
Regulation mode: repressor
Size: 6 genes in 1 operons
Method: comparative genomics reconstruction; positions are relative to the first gene's start codon
Biological process: Ribose utilization
Effector: Ribose
Regulator family: LacI
Regulator locus tag: Kole_0605
Regulog: RbsR - Thermotogales

Regulated operons:
Operon rbsR-rbsA-rbsC-rbsB-rbsK-rbsD
  Sites: TCATGTAAACGTTTACGTAA at -39 (score 5); TTACGTAAACGTTTTCAGGA at -27 (score 5.6)
  rbsR (Kole_0605): Predicted regulator of ribose utilization, LacI family
  rbsA (Kole_0604): Ribose ABC transport system, ATP-binding protein RbsA (TC 3.A.1.2.1)
  rbsC (Kole_0603): Ribose ABC transport system, permease protein RbsC (TC 3.A.1.2.1)
  rbsB (Kole_0602): Ribose ABC transport system, periplasmic ribose-binding protein RbsB (TC 3.A.1.2.1)
  rbsK (Kole_0601): Ribokinase (EC 2.7.1.15)
  rbsD (Kole_0600): D-ribose pyranase (D-ribose mutarotase) (EC 5.5.1.n1)
